MNXR161193: Phospholipid: diacylglycerol acyltransferase (16:1(9Z)/20:4(5Z,8Z,11Z,14Z)/20:4(5Z,8Z,11Z,14Z))

Reaction: 1,2-Diacyl-sn-glycerol(16:1(9Z)/20:4(5Z,8Z,11Z,14Z)) + Phosphatidylethanolamine(20:5(5Z,8Z,11Z,14Z,17Z)/20:4(5Z,8Z,11Z,14Z)) = 1-20:5(5Z,8Z,11Z,14Z,17Z)-2-lysophosphatidylethanolamine + Triacylglycerol (16:1(9Z)/20:4(5Z,8Z,11Z,14Z)/20:4(5Z,8Z,11Z,14Z))
Not balanced or not checked.
Compounds:
- 1,2-Diacyl-sn-glycerol(16:1(9Z)/20:4(5Z,8Z,11Z,14Z)) (MNXM1091528; biggM:12dgr1619Z204n6)
- Phosphatidylethanolamine(20:5(5Z,8Z,11Z,14Z,17Z)/20:4(5Z,8Z,11Z,14Z)) (MNXM1093907; biggM:pe205n3204n6)
- 1-20:5(5Z,8Z,11Z,14Z,17Z)-2-lysophosphatidylethanolamine (MNXM1091657; biggM:1agpe205)
- Triacylglycerol (16:1(9Z)/20:4(5Z,8Z,11Z,14Z)/20:4(5Z,8Z,11Z,14Z)) (MNXM1094201; biggM:tag1619Z204n6204n6)

The same reaction in each source database:
- BiGG PLDAGAT_HDE_ARA_ARA_PE_15_c (Phospholipid: diacylglycerol acyltransferase (16:1(9Z)/20:4(5Z,8Z,11Z,14Z)/20:4(5Z,8Z,11Z,14Z))): 1-20:5(5Z,8Z,11Z,14Z,17Z)-2-lysophosphatidylethanolamine + Triacylglycerol (16:1(9Z)/20:4(5Z,8Z,11Z,14Z)/20:4(5Z,8Z,11Z,14Z)) = 1,2-Diacyl-sn-glycerol(16:1(9Z)/20:4(5Z,8Z,11Z,14Z)) + Phosphatidylethanolamine(20:5(5Z,8Z,11Z,14Z,17Z)/20:4(5Z,8Z,11Z,14Z))
